Pathway figure: Schematic model of downstream signaling after GPCR activation
Paper: Gnb isoforms control a signaling pathway comprising Rac1, Plcβ2, and Plcβ3 leading to LFA-1 activation and neutrophil arrest in vivo. Helena Block, et al. Blood. 2016 Jan 21;127(3):314-324. PMC4722285, F6
Possible Mus musculus genes, matched automatically to the figure's text: gs, Gs, Rac1, Gip, Plcg1

Caption: Schematic model of downstream signaling after GPCR activation. After chemokine binding, Gα and Gβγ subunits dissociate and GDP is exchanged for GTP. Gβ subunits, Rac1, Plcβ2, and Plcβ3 form a macromolecular complex upon activation, leading to generation of IP3 (black circles), which in turn binds to IP3-gated calcium stores leading to calcium release (black stars). Finally, activated LFA-1 upshifts to the high-affinity conformation. Dotted arrows, question marks, and molecules in light gray circles indicate potential alternative signaling pathways which might also play a role in downstream signaling leading to LFA-1 activation.
